# C1c-C5a:*-*:O1a+R+R-O5a+R+R
KEGG reaction class RC00955 (atom-type changes at the reaction centre, the different atoms and the matched atoms)

Substrate-product pairs
* Ketone / Secondary alcohol

Reactions
* Secondary alcohol + NAD+ <=> Ketone + NADH + H+ (R00624)
* Secondary alcohol + Oxygen <=> Ketone + Hydrogen peroxide (R02277)
* Secondary alcohol + NADP+ <=> Ketone + NADPH + H+ (R03557)
* Secondary alcohol <=> Ketone (R09468)
* Secondary alcohol + Coenzyme F420 <=> Ketone + Reduced coenzyme F420 (R10574)

Pathways
* Cutin, suberine and wax biosynthesis (rn00073)
* Biosynthesis of secondary metabolites (rn01110)

Orthologs
* midchain alkane hydroxylase (K15405)
